Dexamethasone (part 10 of 41)
Homo sapiens, Comparative Toxicogenomics Database, MeSH D003907

- [Dexamethasone co-treated with Diethylhexyl Phthalate] results in increased activity of CYP3A4 protein (PMID 18332045)
- [Dexamethasone co-treated with Diethylhexyl Phthalate] results in increased expression of CYP3A4 protein (PMID 18332045)
- [Dexamethasone co-treated with mono-(2-ethylhexyl)phthalate] results in increased activity of CYP3A4 protein (PMID 18332045)
- Dexamethasone inhibits the reaction [CYP3A4 protein results in decreased methylation of Etoposide] (PMID 8114683)
- Dexamethasone inhibits the reaction [CYP3A4 protein results in decreased methylation of Teniposide] (PMID 8114683)
- Dexamethasone promotes the reaction [fenvalerate results in increased expression of CYP3A4 mRNA] (PMID 20599767)
- Dexamethasone promotes the reaction [Rifampin results in increased activity of CYP3A4 protein] (PMID 18332045)
- [Dexamethasone results in increased expression of CYP3A4 protein] which results in decreased abundance of Midazolam (PMID 22524704)
- fenvalerate promotes the reaction [Dexamethasone results in increased expression of CYP3A4 mRNA] (PMID 20599767)
- Mifepristone inhibits the reaction [NR3C1 protein promotes the reaction [Dexamethasone results in increased expression of CYP3A4 mRNA]] (PMID 10219967)
- NR3C1 protein promotes the reaction [Dexamethasone results in increased expression of CYP3A4 mRNA] (PMID 10219967)
- Mifepristone inhibits the reaction [Dexamethasone results in increased expression of CYP3A5 mRNA] (PMID 12538830)
- NR3C1 protein affects the reaction [Dexamethasone results in increased expression of CYP3A5 mRNA] (PMID 12538830)
- [INS protein co-treated with Dexamethasone co-treated with 1-Methyl-3-isobutylxanthine co-treated with Indomethacin co-treated with bisphenol A] results in increased expression of CYP4B1 mRNA (PMID 28628672)
- Mifepristone inhibits the reaction [Dexamethasone results in increased expression of CYP4Z1 mRNA] (PMID 15797250)
- [INS protein co-treated with Dexamethasone co-treated with 1-Methyl-3-isobutylxanthine co-treated with Indomethacin co-treated with bisphenol S] results in increased expression of CYP51A1 mRNA (PMID 28628672)
- [INS protein co-treated with Dexamethasone co-treated with 1-Methyl-3-isobutylxanthine co-treated with Indomethacin co-treated with bisphenol A] results in increased expression of CYP7B1 mRNA (PMID 28628672)
- [INS protein co-treated with Dexamethasone co-treated with 1-Methyl-3-isobutylxanthine co-treated with Indomethacin co-treated with bisphenol S] results in increased expression of CYP7B1 mRNA (PMID 28628672)
- [INS protein co-treated with Dexamethasone co-treated with 1-Methyl-3-isobutylxanthine co-treated with Indomethacin co-treated with bisphenol F] results in increased expression of CYRIB mRNA (PMID 28628672)
- [INS protein co-treated with Dexamethasone co-treated with 1-Methyl-3-isobutylxanthine co-treated with Indomethacin co-treated with bisphenol F] results in increased expression of CYSTM1 mRNA (PMID 28628672)
- [INS protein co-treated with Dexamethasone co-treated with 1-Methyl-3-isobutylxanthine co-treated with Indomethacin co-treated with bisphenol S] results in increased expression of CYSTM1 mRNA (PMID 28628672)
- [INS protein co-treated with Dexamethasone co-treated with 1-Methyl-3-isobutylxanthine co-treated with Indomethacin co-treated with bisphenol S] results in increased expression of CYTOR mRNA (PMID 28628672)
- [INS protein co-treated with Dexamethasone co-treated with 1-Methyl-3-isobutylxanthine co-treated with Indomethacin co-treated with bisphenol A] results in decreased expression of D2HGDH mRNA (PMID 28628672)
- [INS protein co-treated with Dexamethasone co-treated with 1-Methyl-3-isobutylxanthine co-treated with Indomethacin co-treated with bisphenol F] results in decreased expression of D2HGDH mRNA (PMID 28628672)
- [INS protein co-treated with Dexamethasone co-treated with 1-Methyl-3-isobutylxanthine co-treated with Indomethacin co-treated with bisphenol S] results in decreased expression of D2HGDH mRNA (PMID 28628672)
- [INS protein co-treated with Dexamethasone co-treated with 1-Methyl-3-isobutylxanthine co-treated with Indomethacin co-treated with bisphenol F] results in increased expression of DAAM2 mRNA (PMID 28628672)
- [INS protein co-treated with Dexamethasone co-treated with 1-Methyl-3-isobutylxanthine co-treated with Indomethacin] results in decreased expression of DACT1 mRNA (PMID 28628672)
- [INS protein co-treated with Dexamethasone co-treated with 1-Methyl-3-isobutylxanthine co-treated with Indomethacin co-treated with bisphenol F] results in increased expression of DAD1 mRNA (PMID 28628672)
- [INS protein co-treated with Dexamethasone co-treated with 1-Methyl-3-isobutylxanthine co-treated with Indomethacin co-treated with bisphenol F] results in increased expression of DAGLB mRNA (PMID 28628672)
- [INS protein co-treated with Dexamethasone co-treated with 1-Methyl-3-isobutylxanthine co-treated with Indomethacin co-treated with bisphenol F] results in increased expression of DAP mRNA (PMID 28628672)
- [INS protein co-treated with Dexamethasone co-treated with 1-Methyl-3-isobutylxanthine co-treated with Indomethacin co-treated with bisphenol A] results in decreased expression of DBF4B mRNA (PMID 28628672)
- [INS protein co-treated with Dexamethasone co-treated with 1-Methyl-3-isobutylxanthine co-treated with Indomethacin co-treated with bisphenol S] results in increased expression of DCAKD mRNA (PMID 28628672)
- [INS protein co-treated with Dexamethasone co-treated with 1-Methyl-3-isobutylxanthine co-treated with Indomethacin co-treated with bisphenol A] results in increased expression of DCN mRNA (PMID 28628672)
- [INS protein co-treated with Dexamethasone co-treated with 1-Methyl-3-isobutylxanthine co-treated with Indomethacin co-treated with bisphenol F] results in decreased expression of DCP1A mRNA (PMID 28628672)
- [INS protein co-treated with Dexamethasone co-treated with 1-Methyl-3-isobutylxanthine co-treated with Indomethacin co-treated with bisphenol F] results in decreased expression of DCTD mRNA (PMID 28628672)
- [INS protein co-treated with Dexamethasone co-treated with 1-Methyl-3-isobutylxanthine co-treated with Indomethacin co-treated with bisphenol A] results in increased expression of DCUN1D3 mRNA (PMID 28628672)
- [INS protein co-treated with Dexamethasone co-treated with 1-Methyl-3-isobutylxanthine co-treated with Indomethacin co-treated with bisphenol S] results in increased expression of DCUN1D4 mRNA (PMID 28628672)
- [INS protein co-treated with Dexamethasone co-treated with 1-Methyl-3-isobutylxanthine co-treated with Indomethacin co-treated with bisphenol F] results in increased expression of DCXR mRNA (PMID 28628672)
- [INS protein co-treated with Dexamethasone co-treated with 1-Methyl-3-isobutylxanthine co-treated with Indomethacin co-treated with bisphenol S] results in increased expression of DDA1 mRNA (PMID 28628672)
- [INS protein co-treated with Dexamethasone co-treated with 1-Methyl-3-isobutylxanthine co-treated with Indomethacin co-treated with bisphenol S] results in increased expression of DDIT3 mRNA (PMID 28628672)
- [INS protein co-treated with Dexamethasone co-treated with 1-Methyl-3-isobutylxanthine co-treated with Indomethacin co-treated with bisphenol S] results in increased expression of DDN mRNA (PMID 28628672)
- [INS protein co-treated with Dexamethasone co-treated with 1-Methyl-3-isobutylxanthine co-treated with Indomethacin co-treated with bisphenol F] results in increased expression of DDR1 mRNA (PMID 28628672)
- [INS protein co-treated with Dexamethasone co-treated with 1-Methyl-3-isobutylxanthine co-treated with Indomethacin co-treated with bisphenol A] results in decreased expression of DDX11 mRNA (PMID 28628672)
- [INS protein co-treated with Dexamethasone co-treated with 1-Methyl-3-isobutylxanthine co-treated with Indomethacin co-treated with bisphenol A] results in decreased expression of DDX17 mRNA (PMID 28628672)
- [INS protein co-treated with Dexamethasone co-treated with 1-Methyl-3-isobutylxanthine co-treated with Indomethacin co-treated with bisphenol S] results in decreased expression of DDX17 mRNA (PMID 28628672)
- [INS protein co-treated with Dexamethasone co-treated with 1-Methyl-3-isobutylxanthine co-treated with Indomethacin co-treated with bisphenol F] results in decreased expression of DDX19B mRNA (PMID 28628672)
- [INS protein co-treated with Dexamethasone co-treated with 1-Methyl-3-isobutylxanthine co-treated with Indomethacin co-treated with bisphenol F] results in decreased expression of DDX23 mRNA (PMID 28628672)
- [INS protein co-treated with Dexamethasone co-treated with 1-Methyl-3-isobutylxanthine co-treated with Indomethacin co-treated with bisphenol A] results in decreased expression of DDX39A mRNA (PMID 28628672)
- [INS protein co-treated with Dexamethasone co-treated with 1-Methyl-3-isobutylxanthine co-treated with Indomethacin co-treated with bisphenol A] results in decreased expression of DDX5 mRNA (PMID 28628672)
- [INS protein co-treated with Dexamethasone co-treated with 1-Methyl-3-isobutylxanthine co-treated with Indomethacin co-treated with bisphenol F] results in decreased expression of DDX5 mRNA (PMID 28628672)
- [INS protein co-treated with Dexamethasone co-treated with 1-Methyl-3-isobutylxanthine co-treated with Indomethacin co-treated with bisphenol F] results in increased expression of DDX6 mRNA (PMID 28628672)
- [INS protein co-treated with Dexamethasone co-treated with 1-Methyl-3-isobutylxanthine co-treated with Indomethacin co-treated with bisphenol A] results in increased expression of DECR1 mRNA (PMID 28628672)
- [INS protein co-treated with Dexamethasone co-treated with 1-Methyl-3-isobutylxanthine co-treated with Indomethacin co-treated with bisphenol A] results in decreased expression of DEF8 mRNA (PMID 28628672)
- [INS protein co-treated with Dexamethasone co-treated with 1-Methyl-3-isobutylxanthine co-treated with Indomethacin co-treated with bisphenol F] results in increased expression of DEFB104B mRNA (PMID 28628672)
- [INS protein co-treated with Dexamethasone co-treated with 1-Methyl-3-isobutylxanthine co-treated with Indomethacin co-treated with bisphenol S] results in decreased expression of DEFB4A mRNA (PMID 28628672)
- [INS protein co-treated with Dexamethasone co-treated with 1-Methyl-3-isobutylxanthine co-treated with Indomethacin co-treated with bisphenol A] results in increased expression of DENND10 mRNA (PMID 28628672)
- [INS protein co-treated with Dexamethasone co-treated with 1-Methyl-3-isobutylxanthine co-treated with Indomethacin co-treated with bisphenol S] results in increased expression of DENND10 mRNA (PMID 28628672)
- [INS protein co-treated with Dexamethasone co-treated with 1-Methyl-3-isobutylxanthine co-treated with Indomethacin co-treated with bisphenol A] results in increased expression of DENND1B mRNA (PMID 28628672)
- [INS protein co-treated with Dexamethasone co-treated with 1-Methyl-3-isobutylxanthine co-treated with Indomethacin co-treated with bisphenol F] results in increased expression of DENND1B mRNA (PMID 28628672)
- [INS protein co-treated with Dexamethasone co-treated with 1-Methyl-3-isobutylxanthine co-treated with Indomethacin co-treated with bisphenol A] results in increased expression of DENND2A mRNA (PMID 28628672)
- [INS protein co-treated with Dexamethasone co-treated with 1-Methyl-3-isobutylxanthine co-treated with Indomethacin co-treated with bisphenol A] results in decreased expression of DENND3 mRNA (PMID 28628672)
- [INS protein co-treated with Dexamethasone co-treated with 1-Methyl-3-isobutylxanthine co-treated with Indomethacin co-treated with bisphenol F] results in decreased expression of DENND3 mRNA (PMID 28628672)
- [INS protein co-treated with Dexamethasone co-treated with 1-Methyl-3-isobutylxanthine co-treated with Indomethacin co-treated with bisphenol S] results in decreased expression of DENND3 mRNA (PMID 28628672)
- [INS protein co-treated with Dexamethasone co-treated with 1-Methyl-3-isobutylxanthine co-treated with Indomethacin co-treated with bisphenol A] results in decreased expression of DENND4C mRNA (PMID 28628672)
- [INS protein co-treated with Dexamethasone co-treated with 1-Methyl-3-isobutylxanthine co-treated with Indomethacin co-treated with bisphenol A] results in decreased expression of DEPDC1 mRNA (PMID 28628672)
- [INS protein co-treated with Dexamethasone co-treated with 1-Methyl-3-isobutylxanthine co-treated with Indomethacin co-treated with bisphenol A] results in increased expression of DEPP1 mRNA (PMID 28628672)
- [INS protein co-treated with Dexamethasone co-treated with 1-Methyl-3-isobutylxanthine co-treated with Indomethacin co-treated with bisphenol F] results in increased expression of DEPP1 mRNA (PMID 28628672)
- [INS protein co-treated with Dexamethasone co-treated with 1-Methyl-3-isobutylxanthine co-treated with Indomethacin co-treated with bisphenol S] results in increased expression of DEPP1 mRNA (PMID 28628672)
- [INS protein co-treated with Dexamethasone co-treated with 1-Methyl-3-isobutylxanthine co-treated with Indomethacin co-treated with bisphenol A] results in increased expression of DEPTOR mRNA (PMID 28628672)
- [INS protein co-treated with Dexamethasone co-treated with 1-Methyl-3-isobutylxanthine co-treated with Indomethacin co-treated with bisphenol F] results in increased expression of DEPTOR mRNA (PMID 28628672)
- [INS protein co-treated with Dexamethasone co-treated with 1-Methyl-3-isobutylxanthine co-treated with Indomethacin co-treated with bisphenol A] results in increased expression of DERL2 mRNA (PMID 28628672)
- [INS protein co-treated with Dexamethasone co-treated with 1-Methyl-3-isobutylxanthine co-treated with Indomethacin co-treated with bisphenol F] results in decreased expression of DFFB mRNA (PMID 28628672)
- [INS protein co-treated with Dexamethasone co-treated with 1-Methyl-3-isobutylxanthine co-treated with Indomethacin co-treated with bisphenol A] results in decreased expression of DGAT2 mRNA (PMID 28628672)
- [INS protein co-treated with Dexamethasone co-treated with 1-Methyl-3-isobutylxanthine co-treated with Indomethacin co-treated with bisphenol F] results in decreased expression of DGAT2 mRNA (PMID 28628672)
- [INS protein co-treated with Dexamethasone co-treated with 1-Methyl-3-isobutylxanthine co-treated with Indomethacin] results in increased expression of DGAT2 mRNA (PMID 28628672)
- [INS protein co-treated with Dexamethasone co-treated with 1-Methyl-3-isobutylxanthine co-treated with Indomethacin co-treated with bisphenol A] results in increased expression of DGCR2 mRNA (PMID 28628672)
- [INS protein co-treated with Dexamethasone co-treated with 1-Methyl-3-isobutylxanthine co-treated with Indomethacin co-treated with bisphenol F] results in increased expression of DGCR2 mRNA (PMID 28628672)
- [INS protein co-treated with Dexamethasone co-treated with 1-Methyl-3-isobutylxanthine co-treated with Indomethacin co-treated with bisphenol A] results in increased expression of DGCR6L mRNA (PMID 28628672)
- Dexamethasone promotes the reaction [NR3C1 protein binds to DGCR8 promoter] (PMID 32234517)
- Mifepristone inhibits the reaction [Dexamethasone results in increased expression of DGCR8 mRNA] (PMID 32234517)
- [INS protein co-treated with Dexamethasone co-treated with 1-Methyl-3-isobutylxanthine co-treated with Indomethacin co-treated with bisphenol F] results in increased expression of DGKA mRNA (PMID 28628672)
- [INS protein co-treated with Dexamethasone co-treated with 1-Methyl-3-isobutylxanthine co-treated with Indomethacin] results in increased expression of DHCR24 mRNA (PMID 28628672)
- [INS protein co-treated with Dexamethasone co-treated with 1-Methyl-3-isobutylxanthine co-treated with Indomethacin co-treated with bisphenol F] results in increased expression of DHFR2 mRNA (PMID 28628672)
- [Dexamethasone co-treated with Genistein] results in increased expression of DHRS3 mRNA (PMID 25136773)
- [INS protein co-treated with Dexamethasone co-treated with 1-Methyl-3-isobutylxanthine co-treated with Indomethacin co-treated with bisphenol A] results in increased expression of DHRS3 mRNA (PMID 28628672)
- [INS protein co-treated with Dexamethasone co-treated with 1-Methyl-3-isobutylxanthine co-treated with Indomethacin co-treated with bisphenol S] results in increased expression of DHRS4-AS1 mRNA (PMID 28628672)
- [INS protein co-treated with Dexamethasone co-treated with 1-Methyl-3-isobutylxanthine co-treated with Indomethacin co-treated with bisphenol S] results in increased expression of DHRS7 mRNA (PMID 28628672)
- [INS protein co-treated with Dexamethasone co-treated with 1-Methyl-3-isobutylxanthine co-treated with Indomethacin co-treated with bisphenol F] results in decreased expression of DHX37 mRNA (PMID 28628672)
- [INS protein co-treated with Dexamethasone co-treated with 1-Methyl-3-isobutylxanthine co-treated with Indomethacin co-treated with bisphenol S] results in decreased expression of DHX37 mRNA (PMID 28628672)
- [INS protein co-treated with Dexamethasone co-treated with 1-Methyl-3-isobutylxanthine co-treated with Indomethacin co-treated with bisphenol F] results in decreased expression of DHX38 mRNA (PMID 28628672)
- [INS protein co-treated with Dexamethasone co-treated with 1-Methyl-3-isobutylxanthine co-treated with Indomethacin co-treated with bisphenol F] results in increased expression of DHX58 mRNA (PMID 28628672)
- [GCS-100 co-treated with Dexamethasone] affects the localization of DIABLO protein (PMID 16166312)
- [INS protein co-treated with Dexamethasone co-treated with 1-Methyl-3-isobutylxanthine co-treated with Indomethacin co-treated with bisphenol S] results in decreased expression of DIAPH1 mRNA (PMID 28628672)
- [INS protein co-treated with Dexamethasone co-treated with 1-Methyl-3-isobutylxanthine co-treated with Indomethacin co-treated with bisphenol S] results in decreased expression of DIAPH3 mRNA (PMID 28628672)
- [INS protein co-treated with Dexamethasone co-treated with 1-Methyl-3-isobutylxanthine co-treated with Indomethacin co-treated with bisphenol S] results in decreased expression of DIDO1 mRNA (PMID 28628672)
- [INS protein co-treated with Dexamethasone co-treated with 1-Methyl-3-isobutylxanthine co-treated with Indomethacin co-treated with bisphenol A] results in increased expression of DIO2 mRNA (PMID 28628672)
- [INS protein co-treated with Dexamethasone co-treated with 1-Methyl-3-isobutylxanthine co-treated with Indomethacin co-treated with bisphenol F] results in increased expression of DIO2 mRNA (PMID 28628672)
- [INS protein co-treated with Dexamethasone co-treated with 1-Methyl-3-isobutylxanthine co-treated with Indomethacin co-treated with bisphenol A] results in decreased expression of DIRAS1 mRNA (PMID 28628672)
- [INS protein co-treated with Dexamethasone co-treated with 1-Methyl-3-isobutylxanthine co-treated with Indomethacin] results in decreased expression of DIRAS1 mRNA (PMID 28628672)
- Dexamethasone promotes the reaction [NR3C1 protein binds to DKK1 promoter] (PMID 22048647)
- DKK1 protein affects the susceptibility to Dexamethasone (PMID 22048647)
- Mifepristone inhibits the reaction [Dexamethasone results in increased expression of DKK1 mRNA] (PMID 22048647)
- NR3C1 protein inhibits the reaction [Dexamethasone results in increased expression of DKK1 mRNA] (PMID 22048647)
- [INS protein co-treated with Dexamethasone co-treated with 1-Methyl-3-isobutylxanthine co-treated with Indomethacin co-treated with bisphenol F] results in increased expression of DKK3 mRNA (PMID 28628672)
- [INS protein co-treated with Dexamethasone co-treated with 1-Methyl-3-isobutylxanthine co-treated with Indomethacin co-treated with bisphenol A] affects the expression of DLC1 mRNA (PMID 28628672)
- [INS protein co-treated with Dexamethasone co-treated with 1-Methyl-3-isobutylxanthine co-treated with Indomethacin co-treated with bisphenol F] results in decreased expression of DLG1 mRNA (PMID 28628672)
- [INS protein co-treated with Dexamethasone co-treated with 1-Methyl-3-isobutylxanthine co-treated with Indomethacin co-treated with bisphenol A] results in decreased expression of DLG4 mRNA (PMID 28628672)
- [INS protein co-treated with Dexamethasone co-treated with 1-Methyl-3-isobutylxanthine co-treated with Indomethacin co-treated with bisphenol S] results in decreased expression of DLG4 mRNA (PMID 28628672)
- [INS protein co-treated with Dexamethasone co-treated with 1-Methyl-3-isobutylxanthine co-treated with Indomethacin co-treated with bisphenol F] results in decreased expression of DLGAP4 mRNA (PMID 28628672)
- [INS protein co-treated with Dexamethasone co-treated with 1-Methyl-3-isobutylxanthine co-treated with Indomethacin co-treated with bisphenol S] results in decreased expression of DLGAP4 mRNA (PMID 28628672)
- [INS protein co-treated with Dexamethasone co-treated with 1-Methyl-3-isobutylxanthine co-treated with Indomethacin co-treated with bisphenol A] results in increased expression of DMAP1 mRNA (PMID 28628672)
- [INS protein co-treated with Dexamethasone co-treated with 1-Methyl-3-isobutylxanthine co-treated with Indomethacin] results in decreased expression of DMKN mRNA (PMID 28628672)
- [Ascorbic Acid co-treated with beta-glycerophosphoric acid co-treated with Dexamethasone co-treated with INS protein] results in increased expression of DMP1 mRNA (PMID 25932594)
- Bexarotene inhibits the reaction [[Ascorbic Acid co-treated with beta-glycerophosphoric acid co-treated with Dexamethasone co-treated with INS protein] results in increased expression of DMP1 mRNA] (PMID 25932594)
- [Dexamethasone co-treated with beta-glycerophosphoric acid co-treated with ascorbate-2-phosphate] results in increased expression of DMP1 mRNA (PMID 35738543)
- lead nitrate inhibits the reaction [[Dexamethasone co-treated with beta-glycerophosphoric acid co-treated with ascorbate-2-phosphate] results in increased expression of DMP1 mRNA] (PMID 35738543)
- Rosiglitazone inhibits the reaction [[Ascorbic Acid co-treated with beta-glycerophosphoric acid co-treated with Dexamethasone co-treated with INS protein] results in increased expression of DMP1 mRNA] (PMID 25932594)
- tributyltin inhibits the reaction [[Ascorbic Acid co-treated with beta-glycerophosphoric acid co-treated with Dexamethasone co-treated with INS protein] results in increased expression of DMP1 mRNA] (PMID 25932594)
- [INS protein co-treated with Dexamethasone co-treated with 1-Methyl-3-isobutylxanthine co-treated with Indomethacin co-treated with bisphenol A] results in decreased expression of DMTF1 mRNA (PMID 28628672)
- [INS protein co-treated with Dexamethasone co-treated with 1-Methyl-3-isobutylxanthine co-treated with Indomethacin co-treated with bisphenol F] results in decreased expression of DMTF1 mRNA (PMID 28628672)
- [INS protein co-treated with Dexamethasone co-treated with 1-Methyl-3-isobutylxanthine co-treated with Indomethacin co-treated with bisphenol A] results in increased expression of DNAAF11 mRNA (PMID 28628672)
- [INS protein co-treated with Dexamethasone co-treated with 1-Methyl-3-isobutylxanthine co-treated with Indomethacin co-treated with bisphenol A] results in increased expression of DNAAF19 mRNA (PMID 28628672)
- [INS protein co-treated with Dexamethasone co-treated with 1-Methyl-3-isobutylxanthine co-treated with Indomethacin co-treated with bisphenol F] results in increased expression of DNAAF19 mRNA (PMID 28628672)
- [INS protein co-treated with Dexamethasone co-treated with 1-Methyl-3-isobutylxanthine co-treated with Indomethacin co-treated with bisphenol F] results in decreased expression of DNAAF5 mRNA (PMID 28628672)
- [INS protein co-treated with Dexamethasone co-treated with 1-Methyl-3-isobutylxanthine co-treated with Indomethacin co-treated with bisphenol S] results in decreased expression of DNAAF5 mRNA (PMID 28628672)
- [INS protein co-treated with Dexamethasone co-treated with 1-Methyl-3-isobutylxanthine co-treated with Indomethacin co-treated with bisphenol A] results in decreased expression of DNAH1 mRNA (PMID 28628672)
- [INS protein co-treated with Dexamethasone co-treated with 1-Methyl-3-isobutylxanthine co-treated with Indomethacin co-treated with bisphenol F] results in decreased expression of DNAH1 mRNA (PMID 28628672)
- [INS protein co-treated with Dexamethasone co-treated with 1-Methyl-3-isobutylxanthine co-treated with Indomethacin co-treated with bisphenol S] results in decreased expression of DNAH11 mRNA (PMID 28628672)
- [INS protein co-treated with Dexamethasone co-treated with 1-Methyl-3-isobutylxanthine co-treated with Indomethacin co-treated with bisphenol A] results in increased expression of DNAH2 mRNA (PMID 28628672)
- [INS protein co-treated with Dexamethasone co-treated with 1-Methyl-3-isobutylxanthine co-treated with Indomethacin co-treated with bisphenol F] results in decreased expression of DNAJA1 mRNA (PMID 28628672)
- [INS protein co-treated with Dexamethasone co-treated with 1-Methyl-3-isobutylxanthine co-treated with Indomethacin co-treated with bisphenol A] results in increased expression of DNAJA4 mRNA (PMID 28628672)
- [INS protein co-treated with Dexamethasone co-treated with 1-Methyl-3-isobutylxanthine co-treated with Indomethacin co-treated with bisphenol F] results in increased expression of DNAJA4 mRNA (PMID 28628672)
- [INS protein co-treated with Dexamethasone co-treated with 1-Methyl-3-isobutylxanthine co-treated with Indomethacin co-treated with bisphenol S] results in increased expression of DNAJB1 mRNA (PMID 28628672)
- [INS protein co-treated with Dexamethasone co-treated with 1-Methyl-3-isobutylxanthine co-treated with Indomethacin co-treated with bisphenol A] results in increased expression of DNAJB5 mRNA (PMID 28628672)
- [INS protein co-treated with Dexamethasone co-treated with 1-Methyl-3-isobutylxanthine co-treated with Indomethacin co-treated with bisphenol A] results in increased expression of DNAJB9 mRNA (PMID 28628672)
- [INS protein co-treated with Dexamethasone co-treated with 1-Methyl-3-isobutylxanthine co-treated with Indomethacin co-treated with bisphenol F] results in increased expression of DNAJB9 mRNA (PMID 28628672)
- [INS protein co-treated with Dexamethasone co-treated with 1-Methyl-3-isobutylxanthine co-treated with Indomethacin co-treated with bisphenol S] results in increased expression of DNAJB9 mRNA (PMID 28628672)
- [INS protein co-treated with Dexamethasone co-treated with 1-Methyl-3-isobutylxanthine co-treated with Indomethacin co-treated with bisphenol F] results in increased expression of DNAJC14 mRNA (PMID 28628672)
- [INS protein co-treated with Dexamethasone co-treated with 1-Methyl-3-isobutylxanthine co-treated with Indomethacin co-treated with bisphenol A] results in increased expression of DNAJC19 mRNA (PMID 28628672)
- [INS protein co-treated with Dexamethasone co-treated with 1-Methyl-3-isobutylxanthine co-treated with Indomethacin co-treated with bisphenol A] results in increased expression of DNAJC27 mRNA (PMID 28628672)
- [INS protein co-treated with Dexamethasone co-treated with 1-Methyl-3-isobutylxanthine co-treated with Indomethacin co-treated with bisphenol A] results in increased expression of DNAJC4 mRNA (PMID 28628672)
- [INS protein co-treated with Dexamethasone co-treated with 1-Methyl-3-isobutylxanthine co-treated with Indomethacin co-treated with bisphenol F] results in increased expression of DNAJC4 mRNA (PMID 28628672)
- [INS protein co-treated with Dexamethasone co-treated with 1-Methyl-3-isobutylxanthine co-treated with Indomethacin co-treated with bisphenol S] results in increased expression of DNAJC4 mRNA (PMID 28628672)
- [INS protein co-treated with Dexamethasone co-treated with 1-Methyl-3-isobutylxanthine co-treated with Indomethacin co-treated with bisphenol S] results in increased expression of DNAL1 mRNA (PMID 28628672)
- [INS protein co-treated with Dexamethasone co-treated with 1-Methyl-3-isobutylxanthine co-treated with Indomethacin co-treated with bisphenol A] results in increased expression of DNAL4 mRNA (PMID 28628672)
- [INS protein co-treated with Dexamethasone co-treated with 1-Methyl-3-isobutylxanthine co-treated with Indomethacin co-treated with bisphenol A] results in decreased expression of DNHD1 mRNA (PMID 28628672)
- [INS protein co-treated with Dexamethasone co-treated with 1-Methyl-3-isobutylxanthine co-treated with Indomethacin co-treated with bisphenol S] results in decreased expression of DNHD1 mRNA (PMID 28628672)
- [INS protein co-treated with Dexamethasone co-treated with 1-Methyl-3-isobutylxanthine co-treated with Indomethacin co-treated with bisphenol A] results in decreased expression of DNM1L mRNA (PMID 28628672)
- [INS protein co-treated with Dexamethasone co-treated with 1-Methyl-3-isobutylxanthine co-treated with Indomethacin co-treated with bisphenol A] results in increased expression of DOCK11 mRNA (PMID 28628672)
- [INS protein co-treated with Dexamethasone co-treated with 1-Methyl-3-isobutylxanthine co-treated with Indomethacin co-treated with bisphenol S] results in increased expression of DOCK11 mRNA (PMID 28628672)
- [INS protein co-treated with Dexamethasone co-treated with 1-Methyl-3-isobutylxanthine co-treated with Indomethacin co-treated with bisphenol F] results in increased expression of DOCK7 mRNA (PMID 28628672)
- [INS protein co-treated with Dexamethasone co-treated with 1-Methyl-3-isobutylxanthine co-treated with Indomethacin co-treated with bisphenol A] results in decreased expression of DOK5 mRNA (PMID 28628672)
- [INS protein co-treated with Dexamethasone co-treated with 1-Methyl-3-isobutylxanthine co-treated with Indomethacin co-treated with bisphenol F] results in increased expression of DOLK mRNA (PMID 28628672)
- [INS protein co-treated with Dexamethasone co-treated with 1-Methyl-3-isobutylxanthine co-treated with Indomethacin co-treated with bisphenol F] results in increased expression of DOLPP1 mRNA (PMID 28628672)
